Paper: PMC6151439
Pathway figure: Multienzyme Biosynthesis of Dihydroartemisinic Acid
